MNXR118612: gibberellin A20 2,3-desaturase

Reaction: Gibberellin A20 + a reduced two electron carrier + O2 = Gibberellin A5 + Acceptor + 2 H2O
Not balanced or not checked.
EC numbers: 1.14.11

The same reaction in each source database:
- MetaCyc RXN-14317 (gibberellin A20 2,3-desaturase): gibberellin A20 + dioxygen + a reduced two electron carrier => gibberellin A5 + 2 H2O + an oxidized electron carrier
- ModelSEED rxn43959 (gibberellin A20 2,3-desaturase): O2 + Gibberellin 20 + Donor-H2 = 2 H2O + Gibberellin A5 + Acceptor
